Reaction: L-Tyrosine + 2-Oxoglutarate <-> L-Glutamate + 3-(4-Hydroxyphenyl)pyruvate (SABIO-RK)

Bacillus brevis: aspartate transaminase (EC 2.6.1.1). Source: Purification and properties of the aromatic amino acid aminotransferase from gramicidin S-producing Bacillus brevis (PMID 2440856).
  - L-Tyrosine + 2-Oxoglutarate => L-Glutamate + 3-(4-Hydroxyphenyl)pyruvate; pH 8; Km(L-Tyrosine) 0.0012 M, concentration(2-Oxoglutarate) 0.05 M
Bacillus brevis: branched-chain-amino-acid transaminase (EC 2.6.1.42). Source: Purification and properties of the aromatic amino acid aminotransferase from gramicidin S-producing Bacillus brevis (PMID 2440856).
  - 2-Oxoglutarate + L-Tyrosine => L-Glutamate + 3-(4-Hydroxyphenyl)pyruvate; pH 8; Km(L-Tyrosine) 0.0015 M, concentration(2-Oxoglutarate) 0.05 M
Bacillus brevis: aromatic-amino-acid transaminase (EC 2.6.1.57). Source: Purification and properties of the aromatic amino acid aminotransferase from gramicidin S-producing Bacillus brevis (PMID 2440856).
  - 2-Oxoglutarate + L-Tyrosine => L-Glutamate + 3-(4-Hydroxyphenyl)pyruvate; pH 8; Km(L-Tyrosine) 0.00011 M, Vmax 0.001183 katal g^-1, concentration(2-Oxoglutarate) 0.05 M
Escherichia coli: aspartate transaminase (EC 2.6.1.1), aspC (P00509). Source: Directed evolution relieves product inhibition and confers in vivo function to a rationally designed tyrosine aminotransferase (PMID 14767072).
  - 2-Oxoglutarate + L-Tyrosine => 3-(4-Hydroxyphenyl)pyruvate + L-Glutamate
  - L-Tyrosine + 2-Oxoglutarate => L-Glutamate + 3-(4-Hydroxyphenyl)pyruvate
  - 2-Oxoglutarate + L-Tyrosine => L-Glutamate + 3-(4-Hydroxyphenyl)pyruvate; kcat/Km(L-Tyrosine) 0.055 ± 0.0003 M^-1 s^-1, concentration(2-Oxoglutarate) 0.002 to 0.04 M, concentration(L-Tyrosine) 0.002 M
Klebsiella pneumoniae: tyrosine transaminase (EC 2.6.1.5), tyrB (O85746). Source: Tyrosine aminotransferase catalyzes the final step of methionine recycling in Klebsiella pneumoniae (PMID 10074065).
  - L-Tyrosine + 2-Oxoglutarate => 3-(4-Hydroxyphenyl)pyruvate + L-Glutamate; cofactor Pyridoxal phosphate; rate law Michaelis-Menten; recombinant; 37 °C; concentration(2-Oxoglutarate) 1e-05 to 0.01 M, concentration(Pyridoxal phosphate) 5e-05 M, Km(2-Oxoglutarate) 0.003 ± 0.00024 M, concentration(L-Tyrosine) 0.005 M, Vmax 8.683e-05 ± 2.5e-06 mol s^-1 g^-1
Methanococcus aeolicus: branched-chain-amino-acid transaminase (EC 2.6.1.42), ilvE (A6UWA0). Source: Characterization of amino acid aminotransferases of Methanococcus aeolicus (PMID 1729242).
  - 2-Oxoglutarate + L-Tyrosine => 3-(4-Hydroxyphenyl)pyruvate + L-Glutamate; pH 7.5, 37 °C; concentration(L-Tyrosine) 0.0002 to 0.005 M, Km(L-Tyrosine) 0.0011 M, Vmax 1.5e-06 katal g^-1, concentration(2-Oxoglutarate) 0.0005 to 0.005 M
  - 2-Oxoglutarate + L-Tyrosine => 3-(4-Hydroxyphenyl)pyruvate + L-Glutamate; pH 7.5, 37 °C; concentration(L-Tyrosine) 0.002 to 0.01 M, concentration(2-Oxoglutarate) 0.0001 to 0.001 M, Vmax 1e-06 katal g^-1, Km(2-Oxoglutarate) 0.0001 M
Methanococcus aeolicus: aromatic-amino-acid transaminase (EC 2.6.1.57). Source: Characterization of amino acid aminotransferases of Methanococcus aeolicus (PMID 1729242).
  - L-Tyrosine + 2-Oxoglutarate => L-Glutamate + 3-(4-Hydroxyphenyl)pyruvate; pH 7.5, 37 °C; concentration(2-Oxoglutarate) 0.005 M, concentration(L-Tyrosine) 0.0002 to 0.002 M, Vmax 1.667e-05 katal g^-1, Km(L-Tyrosine) 0.001 M
  - 2-Oxoglutarate + L-Tyrosine => 3-(4-Hydroxyphenyl)pyruvate + L-Glutamate; pH 7.5, 37 °C; concentration(L-Tyrosine) 0.002 M, Vmax 1.333e-05 katal g^-1, concentration(2-Oxoglutarate) 0.0002 to 0.001 M, Km(2-Oxoglutarate) 0.0004 M
  - 2-Oxoglutarate + L-Tyrosine => 3-(4-Hydroxyphenyl)pyruvate + L-Glutamate; pH 7.5, 37 °C; concentration(2-Oxoglutarate) 0.005 M, Vmax 1.167e-06 katal g^-1, concentration(L-Tyrosine) 0.0002 to 0.002 M, Km(L-Tyrosine) 0.0021 M
  - 2-Oxoglutarate + L-Tyrosine => 3-(4-Hydroxyphenyl)pyruvate + L-Glutamate; pH 7.5, 37 °C; Vmax 6.667e-07 katal g^-1, concentration(L-Tyrosine) 0.002 M, concentration(2-Oxoglutarate) 0.0002 to 0.001 M, Km(2-Oxoglutarate) 0.0003 M
Rattus norvegicus: tyrosine transaminase (EC 2.6.1.5), Tat (P04694). Source: Involvement of conserved asparagine and arginine residues from the N-terminal region in the catalytic mechanism of rat liver and Trypanosoma cruzi tyrosine aminotransferases (PMID 12717026).
  - 2-Oxoglutarate + L-Tyrosine => 3-(4-Hydroxyphenyl)pyruvate + L-Glutamate; tissue liver; rate law Michaelis-Menten; recombinant; pH 7.5, 37 °C; Km(L-Tyrosine) 0.0021 ± 0.0003 M, concentration(2-Oxoglutarate) 0.009 M, kcat 576 ± 50 s^-1, concentration(L-Tyrosine) 0.001 to 0.006 M, kcat/Km(L-Tyrosine) 2.74e+05 ± 4.6e+04 M^-1 s^-1
  - L-Tyrosine + 2-Oxoglutarate => 3-(4-Hydroxyphenyl)pyruvate + L-Glutamate; tissue liver; Km(L-Tyrosine) 0.0023 ± 0.0003 M, kcat 510 ± 43 s^-1, concentration(2-Oxoglutarate) 0.009 M, concentration(L-Tyrosine) 0.001 to 0.006 M, kcat/Km(L-Tyrosine) 2.22e+05 ± 3.4e+04 M^-1 s^-1
  - 2-Oxoglutarate + L-Tyrosine => 3-(4-Hydroxyphenyl)pyruvate + L-Glutamate; tissue liver; kcat 132 ± 15 s^-1, concentration(L-Tyrosine) 0.001 to 0.006 M, concentration(2-Oxoglutarate) 0.009 M, kcat/Km(L-Tyrosine) 2.5e+04 ± 5000 M^-1 s^-1, Km(L-Tyrosine) 0.0053 ± 0.0008 M
  - 2-Oxoglutarate + L-Tyrosine => 3-(4-Hydroxyphenyl)pyruvate + L-Glutamate; tissue liver; rate law Michaelis-Menten; recombinant; pH 7.5, 37 °C; concentration(L-Tyrosine) 0.005 M, kcat 566 ± 30 s^-1, concentration(2-Oxoglutarate) 0.0005 to 0.06 M, Km(2-Oxoglutarate) 0.0004 ± 4e-05 M, kcat/Km(2-Oxoglutarate) 1.415e+06 ± 1.6e+05 M^-1 s^-1
  - L-Tyrosine + 2-Oxoglutarate => 3-(4-Hydroxyphenyl)pyruvate + L-Glutamate; tissue liver; concentration(2-Oxoglutarate) 0.0005 to 0.06 M, Km(2-Oxoglutarate) 0.00035 ± 5e-05 M, concentration(L-Tyrosine) 0.005 M, kcat/Km(2-Oxoglutarate) 1.4e+06 ± 2.63e+05 M^-1 s^-1, kcat 490 ± 60 s^-1
  - 2-Oxoglutarate + L-Tyrosine => L-Glutamate + 3-(4-Hydroxyphenyl)pyruvate; tissue liver; concentration(2-Oxoglutarate) 0.0005 to 0.06 M, kcat 116 ± 27 s^-1, Km(2-Oxoglutarate) 0.0035 ± 0.0005 M, kcat/Km(2-Oxoglutarate) 3.3e+04 ± 9000 M^-1 s^-1, concentration(L-Tyrosine) 0.005 M
  - L-Glutamate + 3-(4-Hydroxyphenyl)pyruvate => L-Tyrosine + 2-Oxoglutarate; tissue liver; rate law Michaelis-Menten; recombinant; pH 7.5, 37 °C; concentration(L-Glutamate) 0.001 to 0.05 M, Km(L-Glutamate) 0.0022 ± 0.0004 M, concentration(3-(4-Hydroxyphenyl)pyruvate) 0.005 M, kcat 210 ± 35 s^-1, kcat/Km(L-Glutamate) 9.6e+04 ± 2.3e+04 M^-1 s^-1
  - L-Glutamate + 3-(4-Hydroxyphenyl)pyruvate => L-Tyrosine + 2-Oxoglutarate; tissue liver; Km(L-Glutamate) 0.0019 ± 0.0005 M, concentration(L-Glutamate) 0.001 to 0.05 M, kcat 199 ± 20 s^-1, kcat/Km(L-Glutamate) 1.05e+05 ± 2.9e+04 M^-1 s^-1, concentration(3-(4-Hydroxyphenyl)pyruvate) 0.005 M
  - 3-(4-Hydroxyphenyl)pyruvate + L-Glutamate => 2-Oxoglutarate + L-Tyrosine; tissue liver; concentration(3-(4-Hydroxyphenyl)pyruvate) 0.005 M, Km(L-Glutamate) 0.0088 ± 0.0008 M, kcat/Km(L-Glutamate) 800 ± 80 M^-1 s^-1, kcat 6.6 ± 0.4 s^-1, concentration(L-Glutamate) 0.001 to 0.05 M
  - L-Glutamate + 3-(4-Hydroxyphenyl)pyruvate => L-Tyrosine + 2-Oxoglutarate; tissue liver; rate law Michaelis-Menten; recombinant; pH 7.5, 37 °C; concentration(3-(4-Hydroxyphenyl)pyruvate) 0.0005 to 0.005 M, kcat/Km(3-(4-Hydroxyphenyl)pyruvate) 1.38e+05 ± 3.4e+04 M^-1 s^-1, Km(3-(4-Hydroxyphenyl)pyruvate) 0.0012 ± 0.0002 M, kcat 165 ± 30 s^-1, concentration(L-Glutamate) 0.05 M
  - 3-(4-Hydroxyphenyl)pyruvate + L-Glutamate => L-Tyrosine + 2-Oxoglutarate; tissue liver; kcat 155 ± 30 s^-1, kcat/Km(3-(4-Hydroxyphenyl)pyruvate) 1.29e+05 ± 4.1e+04 M^-1 s^-1, concentration(L-Glutamate) 0.05 M, Km(3-(4-Hydroxyphenyl)pyruvate) 0.0012 ± 0.0003 M, concentration(3-(4-Hydroxyphenyl)pyruvate) 0.0005 to 0.005 M
  - L-Glutamate + 3-(4-Hydroxyphenyl)pyruvate => L-Tyrosine + 2-Oxoglutarate; tissue liver; Km(3-(4-Hydroxyphenyl)pyruvate) 0.0013 ± 0.0003 M, kcat/Km(3-(4-Hydroxyphenyl)pyruvate) 4500 ± 1200 M^-1 s^-1, concentration(L-Glutamate) 0.05 M, concentration(3-(4-Hydroxyphenyl)pyruvate) 0.0005 to 0.005 M, kcat 5.9 ± 0.7 s^-1
Rattus norvegicus: tyrosine transaminase (EC 2.6.1.5), Tat (P04694). Source: Isolation and characterization of active N-terminal truncated apo- and holoenzyme of mammalian liver tyrosine aminotransferase (PMID 1682164).
  - L-Tyrosine + 2-Oxoglutarate => 3-(4-Hydroxyphenyl)pyruvate + L-Glutamate; tissue liver; cofactor Pyridoxal phosphate; recombinant; pH 7.3, 37 °C; Km(L-Tyrosine) 0.0022 ± 0.0005 M, Km(2-Oxoglutarate) 0.0008 ± 0.0001 M, kcat 300 ± 50 s^-1
Saccharomyces cerevisiae: aromatic-amino-acid transaminase (EC 2.6.1.57), ARO8 (P53090). Source: Tryptophan degradation in Saccharomyces cerevisiae: characterization of two aromatic aminotransferases (PMID 6763508).
  - L-Tyrosine + 2-Oxoglutarate => 3-(4-Hydroxyphenyl)pyruvate + L-Glutamate; cofactor Pyridoxal phosphate
Thermococcus litoralis: tyrosine transaminase (EC 2.6.1.5), OCC_04737 (Q9UWK8). Source: Characterization of aromatic aminotransferases from the hyperthermophilic archaeon Thermococcus litoralis (PMID 8125113).
  - 2-Oxoglutarate + L-Tyrosine => 3-(4-Hydroxyphenyl)pyruvate + L-Glutamate; pH 7.6, 78 °C; concentration(2-Oxoglutarate) 0.0047 M, kcat/Km(L-Tyrosine) 7.24e+04 M^-1 s^-1, Km(L-Tyrosine) 0.00239 M
Thermococcus litoralis: tyrosine transaminase (EC 2.6.1.5), OCC_04335 (Q9UWK9). Source: Characterization of aromatic aminotransferases from the hyperthermophilic archaeon Thermococcus litoralis (PMID 8125113).
  - L-Tyrosine + 2-Oxoglutarate => 3-(4-Hydroxyphenyl)pyruvate + L-Glutamate; pH 7.6, 78 °C; kcat/Km(L-Tyrosine) 2.1e+05 M^-1 s^-1, Km(L-Tyrosine) 0.00237 M, concentration(2-Oxoglutarate) 0.0047 M
Thermotoga maritima: histidinol-phosphate transaminase (EC 2.6.1.9), hisC (Q9X0D0). Source: Structural studies of the catalytic reaction pathway of a hyperthermophilic histidinol-phosphate aminotransferase (PMID 15007066).
  - L-Tyrosine + 2-Oxoglutarate => 3-(4-Hydroxyphenyl)pyruvate + L-Glutamate; recombinant; pH 8, 20 °C; kcat 0.04333 s^-1, Km(L-Tyrosine) 0.0023 M, concentration(unknown compound) 6.7e-06 M, concentration(L-Tyrosine) 0 to 0.002 M
Trypanosoma cruzi: tyrosine transaminase (EC 2.6.1.5), P33447. Source: Purification and partial structural and kinetic characterization of tyrosine aminotransferase from epimastigotes of Trypanosoma cruzi (PMID 8100416).
  - L-Tyrosine + 2-Oxoglutarate => 3-(4-Hydroxyphenyl)pyruvate + L-Glutamate; tissue epimastigote; pH 7, 37 °C; Vmax 0.002155 ± 8.834e-05 katal g^-1, Km(L-Tyrosine) 0.0071 ± 0.0004 M, concentration(Pyruvate) 0.006 M
Zymomonas mobilis: histidinol-phosphate transaminase (EC 2.6.1.9).
  - L-Tyrosine + 2-Oxoglutarate => 3-(4-Hydroxyphenyl)pyruvate + L-Glutamate; rate law Ping Pong Bi Bi; recombinant; pH 7, 37 °C; Vmax/Km(2-Oxoglutarate) 0.06 l g^-1 s^-1, concentration(2-Oxoglutarate) 0.0005 to 0.005 M, Km(L-Tyrosine) 0.00339 M, Km(2-Oxoglutarate) 0.00408 M, concentration(L-Tyrosine) 0.0005 to 0.005 M, Vmax/Km(L-Tyrosine) 0.07167 l g^-1 s^-1